Equation: L-tyrosine + 2-oxoglutarate = 3-(4-hydroxyphenyl)pyruvate + L-glutamate
Left side:
- L-tyrosine [L-tyrosine zwitterion]: CHEBI:58315; formula C9H11NO3, charge 0; SMILES [NH3+][C@@H](Cc1ccc(O)cc1)C(=O)[O-]
- 2-oxoglutarate [2-oxoglutarate(2−)]: CHEBI:16810; formula C5H4O5, charge -2; SMILES O=C([O-])CCC(=O)C(=O)[O-]
Right side:
- 3-(4-hydroxyphenyl)pyruvate: CHEBI:36242; formula C9H7O4, charge -1; SMILES O=C([O-])C(=O)Cc1ccc(O)cc1
- L-glutamate [L-glutamate(1−)]: CHEBI:29985; formula C5H8NO4, charge -1; SMILES [NH3+][C@@H](CCC(=O)[O-])C(=O)[O-]
Reaction SMILES (left to right): [NH3+][C@@H](CC1=CC=C(O)C=C1)C(=O)[O-].O=C([O-])CCC(=O)C(=O)[O-]>>O=C([O-])C(=O)CC1=CC=C(O)C=C1.[NH3+][C@@H](CCC(=O)[O-])C(=O)[O-]
Status: approved, chemically balanced.
Specific form of: an aromatic L-alpha-amino acid + 2-oxoglutarate = an aromatic oxo-acid + L-glutamate (RHEA:17533)

Enzymes curated in Swiss-Prot (15 proteins, 14 organisms):
- Arabidopsis thaliana (Mouse-ear cress): ISS1 (Q9C969; experimental; PMID:26163189); TAT (Q9LVY1; physiological direction left-to-right and right-to-left; experimental; PMID:21188077)
- Atropa belladonna (Belladonna) (Deadly nightshade): ArAT4 (A0A0D3LQY6; physiological direction left-to-right; experimental; PMID:25228340)
- Caenorhabditis elegans: tatn-1 (Q93703; experimental; PMID:31043480)
- Homo sapiens (Human): TAT (P17735; experimental; PMID:16640556, PMID:7999802)
- Mus musculus (Mouse): Tat (Q8QZR1; experimental; PMID:21153519)
- Rattus norvegicus (Rat): Tat (P04694; experimental; PMID:1682164)
- Tapinella panuoides (Oyster rollrim mushroom) (Paxillus panuoides): atrD (B7STY2; experimental; PMID:18805498)
- Aspergillus ustus: ucdG (A0A0C1E1D0; physiological direction left-to-right; curator inference; PMID:37607357)
- Bos taurus (Bovine): TAT (Q58CZ9)
- Dictyostelium discoideum (Social amoeba): tat (Q54K95)
- Klebsiella pneumoniae: tyrB (O85746)
- Rhizobium meliloti (strain 1021) (Ensifer meliloti) (Sinorhizobium meliloti): tatA (Q02636)
- Serpula lacrymans var. lacrymans (strain S7.9) (Dry rot fungus): amt1 (F8P1W6; by similarity)
- Trypanosoma cruzi: (P33447)

Literature: PMID:21153519, PMID:8125113, PMID:10074065

Enzyme classification: EC 2.6.1.5, tyrosine transaminase; EC 2.6.1.57, aromatic-amino-acid transaminase
Gene Ontology function: GO:0004838 L-tyrosine:2-oxoglutarate transaminase activity
Cross-references: Reactome R-HSA-71155.5; Reactome R-HSA-517444.5; KEGG R00734; EcoCyc TYROSINE-AMINOTRANSFERASE-RXN; MetaCyc TYROSINE-AMINOTRANSFERASE-RXN
Rhea entry RHEA:15093.
